Organism: Thermosynechococcus vestitus (strain NIES-2133 / IAM M-273 / BP-1)

Member: Bifunctional protein GlmU, gene glmU (tlr0393), UniProt Q8DLT5, EC 2.7.7.23, 2.3.1.157
  alpha-D-glucosamine 1-phosphate + acetyl-CoA = N-acetyl-alpha-D-glucosamine 1-phosphate + CoA + H(+) [RHEA:13725]
  N-acetyl-alpha-D-glucosamine 1-phosphate + UTP + H(+) = UDP-N-acetyl-alpha-D-glucosamine + diphosphate [RHEA:13509]
  Cofactors: Mg(2+)
  Location: Cytoplasm
  Evidence for the pathway: by sequence model
Member: UDP-3-O-acylglucosamine N-acyltransferase, gene lpxD (tll0032), UniProt Q8DMS9, EC 2.3.1.191
  a UDP-3-O-[(3R)-3-hydroxyacyl]-alpha-D-glucosamine + a (3R)-hydroxyacyl-[ACP] = a UDP-2-N,3-O-bis[(3R)-3-hydroxyacyl]-alpha-D-glucosamine + holo-[ACP] + H(+) [RHEA:53836]
  Evidence for the pathway: by sequence model

Pathway: LPS lipid A biosynthesis (bacterial outer membrane biogenesis) in Thermosynechococcus vestitus (strain NIES-2133 / IAM M-273 / BP-1).
